arylacetonitrilase
KEGG ortholog K20766
EC: 3.5.5.5

Functional classification:
  KEGG Orthology (KO) > Not Included in Pathway or Brite > Unclassified: metabolism > Enzymes with EC numbers
  Enzymes > 3. Hydrolases > 3.5  Acting on carbon-nitrogen bonds, other than peptide bonds > 3.5.5  In nitriles > 3.5.5.5  arylacetonitrilase

Cross-references:
  COG: COG0388
  GO: 0047428

References:
  Nagasawa T et al. A novel nitrilase, arylacetonitrilase, of Alcaligenes faecalis JM3. Purification and characterization. Eur J Biochem 194:765-72 (1990) PMID:2269298
